5-chlorotryptamine
Homo sapiens, Comparative Toxicogenomics Database, MeSH C529169

5-chlorotryptamine analog results in decreased activity of protein:
- CYP1A2, CYP2A6, CYP2B6, CYP2C19, CYP2C8, CYP2C9, CYP2D6, CYP2E1 (PMID 26599973)

5-chlorotryptamine results in decreased activity of protein:
- MAOA (PMID 28302559)

Interactions in context:
- [5-chlorotryptamine analog results in decreased activity of CYP1A2 protein] which results in decreased metabolism of Phenacetin (PMID 26599973)
- [5-chlorotryptamine analog results in decreased activity of CYP2A6 protein] which results in decreased metabolism of coumarin (PMID 26599973)
- [5-chlorotryptamine analog results in decreased activity of CYP2B6 protein] which results in decreased metabolism of Bupropion (PMID 26599973)
- [5-chlorotryptamine analog results in decreased activity of CYP2C19 protein] which results in decreased metabolism of Omeprazole (PMID 26599973)
- [5-chlorotryptamine analog results in decreased activity of CYP2C8 protein] which results in decreased metabolism of Amodiaquine (PMID 26599973)
- [5-chlorotryptamine analog results in decreased activity of CYP2C9 protein] which results in decreased metabolism of Diclofenac (PMID 26599973)
- [5-chlorotryptamine analog results in decreased activity of CYP2D6 protein] which results in decreased metabolism of Dextromethorphan (PMID 26599973)
- [5-chlorotryptamine analog results in decreased activity of CYP2E1 protein] which results in decreased metabolism of Chlorzoxazone (PMID 26599973)

Effects on cell and tissue processes:
- 5-chlorotryptamine analog results in decreased androgen metabolic process, in Microsomes, Liver (PMID 26599973)
- [5-chlorotryptamine analog results in decreased androgen metabolic process] which results in decreased metabolism of Testosterone, in Microsomes, Liver (PMID 26599973)
